MNXR197124: reaction in the MetaNetX namespace

Reaction: D-glucose (MNXM1364061) + 4-coumaroylamaranthin (MNXM1368621) = Amaranthin (MNXM1371746) + 1-O-[(E)-4-coumaroyl]-beta-D-glucose (MNXM8980)
Mass and charge balanced.
Compounds:
- D-glucose (MNXM1364061; chebi:4167), C6H12O6, charge 0, SMILES OC[C@H]1OC(O)[C@H](O)[C@@H](O)[C@@H]1O
- 4-coumaroylamaranthin (MNXM1368621; seedM:cpd25374), C39H37N2O21, charge -3, SMILES O=C(/C=C/C1=CC=C(O)C=C1)O[C@H]1[C@H](O[C@H]2[C@H](OC3=CC4=C(C=C3O)/[N+](=C/CC3=CC(C(=O)[O-])=N[C@H](C(=O)[O-])C3)[C@H](C(=O)[O-])C4)O[C@H](CO)[C@@H](O)[C@@H]2O)O[C@H](C(=O)[O-])[C@@H](O)[C@@H]1O
- Amaranthin (MNXM1371746; seedM:cpd05444), C30H31N2O19, charge -3, SMILES O=C([O-])C1=N[C@H](C(=O)[O-])CC(C/C=[N+]2/C3=CC(O)=C(O[C@@H]4O[C@H](CO)[C@@H](O)[C@H](O)[C@H]4O[C@@H]4O[C@H](C(=O)[O-])[C@@H](O)[C@H](O)[C@H]4O)C=C3C[C@H]2C(=O)[O-])=C1
- 1-O-[(E)-4-coumaroyl]-beta-D-glucose (MNXM8980; chebi:71498), C15H18O8, charge 0, SMILES O=C(/C=C/C1=CC=C(O)C=C1)O[C@@H]1O[C@H](CO)[C@@H](O)[C@H](O)[C@H]1O

The same reaction in each source database:
- ModelSEED rxn47641: Amaranthin + 1-O-coumaroyl-beta-D-glucose = D-Glucose + 4-coumaroylamaranthin
